Ligand: NPTX2
Organism: Homo sapiens
Protein name: Neuronal pentraxin-2

Receptors in cell-cell communication lists:
- NPTXR (Neuronal pentraxin receptor): listed by CellTalkDB, ConnectomeDB2025, LIANA consensus, NicheNet v2; PMID 31969807, 30833544, 9261167